Gdf15 (MGI:MGI:1346047)
Organism: Mus musculus
Type: Gene Ontology causal activity model

Annotated activities:
- Gdf15 acts causally upstream of or within positive regulation of myoblast fusion [PMID 23844157]